Pathway figure: Thiophene Alpha-Chain-End-Functionalized Oligo(2-methyl-2-oxazoline) as Precursor Amphiphilic Macromonomer for Grafted Conjugated Oligomers/Polymers and as a Multifunctional Material with Relevant Properties for Biomedical Applications
Paper: Thiophene α-Chain-End-Functionalized Oligo(2-methyl-2-oxazoline) as Precursor Amphiphilic Macromonomer for Grafted Conjugated Oligomers/Polymers and as a Multifunctional Material with Relevant Properties for Biomedical Applications. Anca-Dana Bendrea, et al. Int J Mol Sci. 2022 Jul;23(14):7495. PMC9317439, SF1

Caption: Synthesis pathway of macromonomer Th-OMeOx (1); synthesis of bithiophene macromonomer BTh-OMeOx obtained by Suzuki coupling (2); polymerization of macromonomer Th-OMeOx in solid state (3).
